Pathway: L-valine biosynthesis
Organism: Streptococcus pneumoniae serotype 2 (strain D39 / NCTC 7466)

Class: Amino-acid biosynthesis

Sub-pathway: L-valine from pyruvate
Step 2 of 4: Ketol-acid reductoisomerase (NADP(+)), gene ilvC (SPD_0406), UniProt Q04M32, EC 1.1.1.86
  (2R)-2,3-dihydroxy-3-methylbutanoate + NADP(+) = (2S)-2-acetolactate + NADPH + H(+) [RHEA:22068]
  (2R,3R)-2,3-dihydroxy-3-methylpentanoate + NADP(+) = (S)-2-ethyl-2-hydroxy-3-oxobutanoate + NADPH + H(+) [RHEA:13493]
  Cofactors: Mg(2+)
  Evidence for the pathway: by sequence model
Step 3 of 4: Dihydroxy-acid dehydratase, gene ilvD (SPD_1956), UniProt Q04I44, EC 4.2.1.9
  (2R)-2,3-dihydroxy-3-methylbutanoate => 3-methyl-2-oxobutanoate + H2O [RHEA:24809]
  (2R,3R)-2,3-dihydroxy-3-methylpentanoate => (S)-3-methyl-2-oxopentanoate + H2O [RHEA:27694]
  Cofactors: [2Fe-2S] cluster, Mg(2+)
  Function: Functions in the biosynthesis of branched-chain amino acids. Catalyzes the dehydration of (2R,3R)-2,3-dihydroxy-3-methylpentanoate (2,3-dihydroxy-3-methylvalerate) into 2-oxo-3-methylpentanoate (2-oxo-3-methylvalerate) and of (2R)-2,3-dihydroxy-3-methylbutanoate (2,3-dihydroxyisovalerate) into 2-oxo-3-methylbutanoate (2-oxoisovalerate), the penultimate precursor to L-isoleucine and L-valine, respectively.
  Evidence for the pathway: by sequence model
